Organism: Homo sapiens
Source: MitoCarta3.0 (Rath et al. 2021, PMID:33174596)

Members (4):
- CYB5B (cytochrome b5 type B): (outer membrane)
- CYB5R3 (cytochrome b5 reductase 3): (outer membrane)
- MTARC1: (outer membrane)
- MTARC2: (outer membrane)

Mitochondrial pathway: Amidoxime reducing complex
Parent terms: is a Detoxification
